L-methionine + acetyl-CoA = N-acetyl-L-methionine + CoA + H(+)
Rhea reaction RHEA:44144

Participants:
- L-methionine [L-methionine zwitterion]: CHEBI:57844; formula C5H11NO2S, charge 0; SMILES CSCC[C@H]([NH3+])C(=O)[O-]
- acetyl-CoA [acetyl-CoA(4−)]: CHEBI:57288; formula C23H34N7O17P3S, charge -4; SMILES CC(=O)SCCNC(=O)CCNC(=O)[C@H](O)C(C)(C)COP(=O)([O-])OP(=O)([O-])OC[C@H]1O[C@@H](n2cnc3c(N)ncnc32)[C@H](O)[C@@H]1OP(=O)([O-])[O-]
- N-acetyl-L-methionine [N-acetyl-L-methionine(1−)]: CHEBI:71670; formula C7H12NO3S, charge -1; SMILES CSCC[C@H](NC(C)=O)C(=O)[O-]
- CoA [coenzyme A(4−)]: CHEBI:57287; formula C21H32N7O16P3S, charge -4; SMILES CC(C)(COP(=O)([O-])OP(=O)([O-])OC[C@H]1O[C@@H](n2cnc3c(N)ncnc32)[C@H](O)[C@@H]1OP(=O)([O-])[O-])[C@@H](O)C(=O)NCCC(=O)NCCS
- H(+) [hydron]: CHEBI:15378; formula H, charge 1; SMILES [H+]
Reaction SMILES (left to right): CSCC[C@H]([NH3+])C(=O)[O-].CC(=O)SCCNC(=O)CCNC(=O)[C@H](O)C(C)(C)COP(=O)([O-])OP(=O)([O-])OC[C@H]1O[C@@H](N2C=NC3=C2N=CN=C3N)[C@H](O)[C@@H]1OP(=O)([O-])[O-]>>CSCC[C@H](NC(C)=O)C(=O)[O-].CC(C)(COP(=O)([O-])OP(=O)([O-])OC[C@H]1O[C@@H](N2C=NC3=C2N=CN=C3N)[C@H](O)[C@@H]1OP(=O)([O-])[O-])[C@@H](O)C(=O)NCCC(=O)NCCS.[H+]
Status: approved, chemically balanced.
Gene Ontology function: GO:0103045 L-methionine N-acyltransferase activity
Cross-references: EcoCyc RXN0-6948; MetaCyc RXN0-6948
Comment: "Production of N-acylated sulphur-containing amino acids with microorganisms having enhanced N-acyltransferase enzymatic activity." Figge R., Barbier G., Bestel-Corre G. Patent number US0047880, 22-AUG-2008
Specific form of: an L-alpha-amino acid + acetyl-CoA = an N-acetyl-L-alpha-amino acid + CoA + H(+) (RHEA:83863)

Enzymes curated in Swiss-Prot (2 proteins, 1 organisms):
- Escherichia coli (strain K12): aaaT, L-amino acid N-acetyltransferase AaaT (P46854; experimental; PMID:27941785); mnaT, L-amino acid N-acyltransferase MnaT (P76112; experimental; PMID:27941785)

Literature: PMID:27941785
